# TPP - Desulfuromonadales

Organism: Desulfuromonadales
Source: RegPrecise 3
Regulator type: RNA regulatory element
Genomes: Geobacter uraniumreducens Rf4 (6 genes); Geobacter sulfurreducens PCA (6 genes); Geobacter metallireducens GS-15 (5 genes); Desulfuromonas acetoxidans DSM 684 (7 genes); Pelobacter carbinolicus str. DSM 2380 (7 genes); Pelobacter propionicus DSM 2379 (7 genes); Geobacter lovleyi SZ (6 genes); Geobacter sp. M21 (1 genes)

Regulated gene orthologs, most conserved first:
- thiED (Thiamin-phosphate pyrophosphorylase (EC 2.5.1.3) / Phosphomethylpyrimidine kinase (EC 2.7.4.7)): 8 of 8 genomes (Gura_3851, GSU0605, Gmet_2909, Dace_0922, Pcar_2235, Ppro_2595, Glov_2763, GM21_3528)
- thiS (Thiamine biosynthesis protein ThiS): 7 of 8 genomes (Gura_3658, GSU0589, Gmet_2933, Dace_1221, Pcar_0610, Ppro_3474, Glov_0035)
- thiG (Thiazole synthase): 7 of 8 genomes (Gura_3659, GSU0588, Gmet_2934, Dace_1220, Pcar_0609, Ppro_3475, Glov_0036)
- thiE (Thiamine monophosphate synthase): 7 of 8 genomes (Gura_3660, GSU0587, Gmet_2935, Dace_1218, Pcar_0607, Ppro_3476, Glov_0037)
- thiC (Thiamin biosynthesis protein ThiC): 6 of 8 genomes (Gura_3852, GSU0604, Dace_0923, Pcar_2236, Ppro_2596, Glov_2764)
- COG1242 (Predicted Fe-S oxidoreductase): 5 of 8 genomes (Gura_3661, GSU0586, Gmet_2936, Ppro_3477, Glov_0038)
- thiF (Sulfur carrier protein adenylyltransferase ThiF): 2 of 8 genomes (Dace_1222, Pcar_0611)
- thiH (Thiazole biosynthesis ThiH): 2 of 8 genomes (Dace_1219, Pcar_0608)

Biological process: Thiamine biosynthesis
Effector: Thiamine pyrophosphate
Regulator family: RF00059
